# ZHX2 (zinc fingers and homeoboxes 2)

Organism: Homo sapiens
Source: CollecTRI2
Regulator class: DNA-binding transcription factor
Content: signed links from curated resources and from text mining of abstracts (ExTRI2); counts in brackets are statements of an increase or a decrease

Activated targets (224):
- BNIP3: ExTRI2; PMID 22241963
- TSC22D1: ExTRI2; PMID 21943131
- DCN: ExTRI2; PMID 10861206
- GLO1 (glyoxalase I): ExTRI2; PMID 25569448
- BDNF: ExTRI2; PMID 29358904
- SIRT6: ExTRI2 (2 up, 0 down); PMID 25713071
- NUAK1: ExTRI2; PMID 20191032
- HIF1A (hypoxia inducible factor 1 subunit alpha): ExTRI2 (4 up, 0 down); PMID 30678221, 15543236, 34779768, 22926523, 15968405
- CD274: ExTRI2 (2 up, 1 down); PMID 35164673, 28276530, 28243112
- POTEF: ExTRI2; PMID 2157161
- GJA1: ExTRI2; PMID 12644583
- GAB2: ExTRI2; PMID 11238956
- ILK (integrin linked kinase): ExTRI2; PMID 21297082
- PDGFA: ExTRI2 (2 up, 0 down); PMID 31809267
- PIK3IP1: ExTRI2; PMID 31900384
- VIM (vimentin): ExTRI2; PMID 28627617
- MYC: ExTRI2 (6 up, 1 down); PMID 28921051, 27678457, 22833572, 16899113, 20170530, 3332021, 17650425, 11018017
- IL5: ExTRI2; PMID 7594502
- HBG1: ExTRI2; PMID 24314748
- EGFR: ExTRI2 (2 up, 0 down); PMID 30864697, 20718706, 27923066
- HMOX1 (heme oxygenase 1): ExTRI2 (6 up, 0 down); PMID 21808062, 22843690, 23707609
- CAMP: ExTRI2; PMID 33509002
- ROR2: ExTRI2; PMID 36539575
- RPS6KA1: ExTRI2; PMID 23216670
- SOD1: ExTRI2; PMID 26699938
- EDN1: ExTRI2; PMID 14730203
- ARC: ExTRI2; PMID 18798281
- NFATC1: ExTRI2; PMID 10367897
- CAV1: ExTRI2; PMID 10542274
- OGA: ExTRI2; PMID 24586816
- DDR1: ExTRI2; PMID 21815193
- IL11: ExTRI2; PMID 23027619
- CASP3: ExTRI2; PMID 17283155
- DNAJB9: ExTRI2; PMID 25146923
- STAT3: ExTRI2 (2 up, 0 down); PMID 14551213, 9322921
- ERRFI1 (ERBB receptor feedback inhibitor 1): ExTRI2 (2 up, 0 down); PMID 12226756
- CSF3: ExTRI2; PMID 31836387
- CD44: ExTRI2 (2 up, 0 down); PMID 31758392, 30409306, 21898414
- BAX: ExTRI2 (2 up, 1 down); PMID 32612457, 33354412, 23933517
- CXCR4: ExTRI2; PMID 29399411
- CDK4: ExTRI2; PMID 11466616, 12429936
- SMAD3: ExTRI2; PMID 33354412
- MAPK7: ExTRI2; PMID 26959608
- ISYNA1: ExTRI2; PMID 19573522
- CXCR5: ExTRI2; PMID 18006504
- HDC (histidine decarboxylase): ExTRI2 (2 up, 0 down); PMID 9341140, 9722530
- PLA2G4A: ExTRI2; PMID 15164766
- CXCL10: ExTRI2; PMID 17018607
- HSP90AA1: ExTRI2; PMID 20170530
- JUN: ExTRI2 (9 up, 0 down); PMID 7877994, 8084589, 8016110, 7923549, 17974977, 25084755, 10388012, 11914583 and 2 more
- CASP8: ExTRI2; PMID 33354412
- FOSL1: ExTRI2; PMID 23027619
- IL2: ExTRI2 (5 up, 0 down); PMID 8543805, 9553058, 7875200, 33354412, 9234696, 7594502
- EIF2AK3: ExTRI2; PMID 25476894
- MUC2: ExTRI2 (3 up, 0 down); PMID 12077147, 12077118
- PAK1: ExTRI2; PMID 18668521
- FCER2 (Fc epsilon receptor II): ExTRI2; PMID 16326421
- DDX59: ExTRI2; PMID 29133145
- MAP2K2: ExTRI2 (4 up, 0 down); PMID 26163823, 8822208, 27741509, 11018021, 15342384, 17981815, 7499206
- EGR1: ExTRI2 (11 up, 0 down); PMID 10205148, 17911534, 31371485, 7890805, 22428032, 25645941, 20717920, 10637471 and 1 more
- CAT: ExTRI2; PMID 26699938
- BCL2 (BCL2 apoptosis regulator): ExTRI2 (5 up, 0 down); PMID 23933517, 21317202, 17116975, 22241963, 10865973, 24096476
- CDK1: ExTRI2 (2 up, 0 down); PMID 28122869, 22560879
- KDM6B: ExTRI2; PMID 19451217
- ACHE: ExTRI2; PMID 19368807
- MDM2: ExTRI2 (3 up, 0 down); PMID 11287623, 11057904, 15723837, 15337531, 16209341
- ETV1: ExTRI2; PMID 8657129
- PGP: ExTRI2; PMID 16854453
- NGF: ExTRI2; PMID 29872754
- CD38: ExTRI2; PMID 32283065
- BID: ExTRI2; PMID 33354412
- GAST: ExTRI2 (3 up, 0 down); PMID 9797369, 29379775
- VEGFA: ExTRI2 (25 up, 1 down); PMID 15254407, 19001434, 12509426, 15705790, 14654920, 15470486, 15542692, 7592779 and 16 more
- KLF5: ExTRI2 (2 up, 0 down); PMID 19671674, 21297082
- CRH: ExTRI2 (2 up, 0 down); PMID 15927204
- FUT7: ExTRI2 (5 up, 0 down); PMID 12738675, 15262995
- MAP2K1: ExTRI2 (8 up, 0 down); PMID 8822208, 26163823, 11018021, 10749122, 27741509, 15342384, 28851708, 8019005 and 6 more
- YAP1: ExTRI2; PMID 31758392
- PMAIP1: ExTRI2 (2 up, 0 down); PMID 23226618
- CCNA1: ExTRI2; PMID 33324557
- TRAF1: ExTRI2 (2 up, 0 down); PMID 14981539
- BUB1B: ExTRI2; PMID 20703093
- CDC25A: ExTRI2; PMID 8909797
- EPHA2: ExTRI2 (2 up, 0 down); PMID 16098464, 18059341
- PDGFRB: ExTRI2 (2 up, 0 down); PMID 20718706, 15655409
- FGFR3: ExTRI2; PMID 28427158
- SELE (selectin E): ExTRI2; PMID 12359742
- CTSS: ExTRI2; PMID 27796714, 30185799
- CDKN2A: ExTRI2 (6 up, 3 down); PMID 12429936, 27545759, 9765202, 11057904, 10733595, 11234019, 21871886, 15337531 and 1 more
- ELK1: ExTRI2 (3 up, 0 down); PMID 36814956, 8621725, 10514505
- HBEGF: ExTRI2 (2 up, 0 down); PMID 7649477, 11287623, 9111309
- MALT1: ExTRI2; PMID 29371921
- PLEK: ExTRI2; PMID 20615082
- DBH: ExTRI2 (3 up, 0 down); PMID 9556076, 9652973, 9660875
- FOSL2: ExTRI2; PMID 23027619
- DEFB4B: ExTRI2; PMID 16433908
- ST6GAL1: ExTRI2; PMID 15355339
- MAPK1: ExTRI2 (54 up, 5 down); PMID 31440237, 32612457, 21784148, 15896720, 30764494, 21984962, 31938097, 9686602 and 68 more
- RREB1: ExTRI2; PMID 10390538
- ALOX12: ExTRI2; PMID 11914583
- SIRT1: ExTRI2; PMID 37779142
- PRKCB: ExTRI2; PMID 12562867
- CDH2 (cadherin 2): ExTRI2; PMID 28627617
- CDKN2B: ExTRI2; PMID 10733595
- NOS2: ExTRI2 (3 up, 0 down); PMID 17329403, 19288477, 20201822
- PXN: ExTRI2 (2 up, 0 down); PMID 12837288
- MDK: ExTRI2; PMID 11821947
- FOS: ExTRI2 (19 up, 0 down); PMID 16049167, 9053849, 2157161, 10567531, 25523140, 9099691, 9512670, 31612616 and 11 more
- IL9: ExTRI2; PMID 17578844
- MAP2K7: ExTRI2 (20 up, 3 down); PMID 32382017, 16081798, 9422717, 12813171, 26885193, 27115708, 32778845, 29433126 and 21 more
- FAS: ExTRI2; PMID 33354412
- TP53: ExTRI2 (5 up, 3 down); PMID 11258707, 15363324, 32612457, 11057904, 7784054, 8909797, 15337531
- SPP1: ExTRI2; PMID 21609000, 30449496
- MMP3: ExTRI2 (2 up, 0 down); PMID 17196935
- MIR373: ExTRI2 (2 up, 0 down); PMID 32057176
- AREG: ExTRI2; PMID 14742435
- CXCL3: ExTRI2 (2 up, 0 down); PMID 20188517, 20578288
- MKNK1: ExTRI2; PMID 29045529, 36814956
- LIF: ExTRI2 (3 up, 0 down); PMID 20570039, 12509453
- MAPK3: ExTRI2 (5 up, 0 down); PMID 27924558, 17766837, 9560315, 26449752, 37891694
- TNF: ExTRI2 (3 up, 0 down); PMID 24657783, 21354239, 23583303
- NTS: ExTRI2; PMID 9288121
- PLK1: ExTRI2; PMID 29423069
- DUSP1: ExTRI2; PMID 7700643, 25377473
- TBP: ExTRI2 (2 up, 0 down); PMID 10866657
- SPI1: ExTRI2; PMID 35810308
- RHBDD1: ExTRI2; PMID 31693935
- MTOR: ExTRI2 (2 up, 0 down); PMID 22797077, 18440854, 22144101, 32747435
- DEFB4A: ExTRI2 (3 up, 0 down); PMID 12063167, 16433908
- SLC9A1: ExTRI2; PMID 8995258
- ST3GAL5: ExTRI2; PMID 20447429
- IFNG: ExTRI2 (2 up, 0 down); PMID 36361609, 33354412
- NUAK2: ExTRI2; PMID 35343079
- IRF1: ExTRI2 (2 up, 0 down); PMID 37582865, 14651778
- SNAI1: ExTRI2 (3 up, 0 down); PMID 34589399, 29764858
- BIRC3: ExTRI2; PMID 11588049
- GIPC1: ExTRI2; PMID 8805370
- PFKFB3: ExTRI2 (4 up, 0 down); PMID 32179636, 34078709
- ELOVL3: ExTRI2 (2 up, 0 down); PMID 37847682
- NFE2L2: ExTRI2 (5 up, 2 down); PMID 23707609, 24491031, 35726417, 15020583, 35030388
- FUS: ExTRI2; PMID 12370306
- ODC1 (ornithine decarboxylase 1): ExTRI2 (4 up, 0 down); PMID 9891045, 12851698, 15695401
- TXLNA: ExTRI2; PMID 26527738
- IL1B: ExTRI2 (4 up, 0 down); PMID 34619771, 21354239, 19540866
- ANPEP: ExTRI2; PMID 12406907
- TH: ExTRI2 (3 up, 0 down); PMID 9652973, 9556076, 9660875
- MAP2K3: ExTRI2; PMID 31965002
- IL12B: ExTRI2 (3 up, 0 down); PMID 17578844, 33354412
- MAPK8: ExTRI2; PMID 19699177
- ITGAM: ExTRI2 (2 up, 0 down); PMID 20615082, 21081108
- FGFR2: ExTRI2; PMID 23613863
- IL10: ExTRI2; PMID 16484370
- DMP1 (dentin matrix acidic phosphoprotein 1): ExTRI2 (4 up, 0 down); PMID 15601844, 17237816, 17936562, 21892281
- RIPK2 (receptor interacting serine/threonine kinase 2): ExTRI2; PMID 17578844
- STIM1: ExTRI2; PMID 28866365
- IGF1R: ExTRI2; PMID 9920898
- SLC7A11: ExTRI2; PMID 31000598
- RPS6KA2 (ribosomal protein S6 kinase A2): ExTRI2; PMID 26101163, 9261139
- PPP3CA (protein phosphatase 3 catalytic subunit alpha): ExTRI2 (2 up, 0 down); PMID 29473317, 19248765
- ETS1: ExTRI2 (3 up, 0 down); PMID 11948414, 8058333
- SQSTM1: ExTRI2; PMID 25128814
- PPARD: ExTRI2; PMID 16367757
- PLAU: ExTRI2 (2 up, 0 down); PMID 18383343
- SGK1: ExTRI2; PMID 11260269
- PTGS2: ExTRI2 (9 up, 0 down); PMID 24021351, 20201822, 30263846, 16574793, 11901151, 17477350, 12411481, 20489206
- GPR143: ExTRI2; PMID 24736838
- ICAM1: ExTRI2; PMID 19721189
- ABCB1: ExTRI2 (4 up, 4 down); PMID 25473899, 16854453, 8556709, 8101839, 11562428, 7647038
- CDKN2D: ExTRI2; PMID 15601844
- CCL2: ExTRI2 (2 up, 1 down); PMID 20484496, 32612457, 9920834
- SOCS3 (suppressor of cytokine signaling 3): ExTRI2; PMID 25035930
- HPN: ExTRI2; PMID 33461973
- CDK2: ExTRI2 (2 up, 0 down); PMID 32036696, 11466616
- MMP2: ExTRI2; PMID 14993222, 15677464, 24343777
- MUC5AC: ExTRI2 (3 up, 0 down); PMID 15533438, 12077147
- CTSL: ExTRI2; PMID 20524145
- DMTF1: ExTRI2; PMID 17936562
- NOX1: ExTRI2; PMID 18454176
- SNAP23 (synaptosome associated protein 23): ExTRI2; PMID 9639508
- IL6: ExTRI2 (4 up, 0 down); PMID 16030249, 12853969, 31836387
- AKR1B1: ExTRI2; PMID 16225842
- VDAC2: ExTRI2; PMID 18704666
- CXCL8: ExTRI2 (7 up, 0 down); PMID 15123733, 11413312, 28361341, 34619771, 8985363, 19721189
- KRT18: ExTRI2; PMID 15314064, 7508123
- BRD7: ExTRI2; PMID 26620707
- EIF4E (eukaryotic translation initiation factor 4E): ExTRI2; PMID 32971126
- BTRC: ExTRI2; PMID 17873516
- CAPN2 (calpain 2): ExTRI2; PMID 19147824
- CSF2: ExTRI2 (2 up, 0 down); PMID 12498719, 21552876
- CREB1 (cAMP responsive element binding protein 1): ExTRI2 (6 up, 0 down); PMID 10406459, 9422750, 25272844, 24185007
- PLD2 (phospholipase D2): ExTRI2; PMID 12032867
- E2F1: ExTRI2; PMID 14553833
- MGAT5: ExTRI2 (2 up, 0 down); PMID 10580127, 9798679, 11261840
- TUBB3: ExTRI2; PMID 22411898
- ROS1: ExTRI2; PMID 32347292
- MAP3K1: ExTRI2; PMID 23066033
- PTPN7: ExTRI2; PMID 7556630
- TERT: ExTRI2; PMID 37727982
- LDLR: ExTRI2 (2 up, 0 down); PMID 12562867, 37446330
- GZMB: ExTRI2 (2 up, 0 down); PMID 33354412, 36361609
- PROM1: ExTRI2; PMID 22496204
- HSPA1B: ExTRI2; PMID 22734755
- PVR: ExTRI2 (3 up, 0 down); PMID 15688018
- CLDN1 (claudin 1): ExTRI2; PMID 23318416
- KLF4: ExTRI2; PMID 28068326
- MMP1: ExTRI2 (5 up, 0 down); PMID 31731779, 18006830, 19337515, 15184373, 30263846
- ETV5: ExTRI2; PMID 30835257
- PCNA: ExTRI2; PMID 19037990
- MMP9: ExTRI2 (14 up, 2 down); PMID 22138288, 19715751, 20888181, 17114644, 20093107, 19181503, 15677464, 21159820 and 6 more
- KIT: ExTRI2; PMID 15149544
- MMP7: ExTRI2; PMID 26699938
- CHRNE (cholinergic receptor nicotinic epsilon subunit): ExTRI2; PMID 8707830
- GLI1: ExTRI2 (2 up, 0 down); PMID 32354204, 21860067
- MAPKAPK3: ExTRI2; PMID 8943323, 16367997
- MAP1LC3B: ExTRI2; PMID 25128814
- STS (steroid sulfatase): ExTRI2; PMID 16440327
- NPPA (natriuretic peptide A): ExTRI2 (2 up, 0 down); PMID 10664445
- CCND1: ExTRI2 (18 up, 1 down); PMID 15572689, 9891045, 20709201, 11007784, 15574422, 10419529, 33947829, 15313404 and 9 more
- CDKN1A: ExTRI2 (19 up, 1 down); PMID 9271434, 12429936, 15528212, 11466616, 11007784, 9271435, 15601844, 25595558 and 7 more
- CDCP1 (CUB domain containing protein 1): ExTRI2; PMID 22315226
- SLC2A1: ExTRI2; PMID 22376167
- MAP3K10: ExTRI2; PMID 17492054
- EREG: ExTRI2; PMID 18948081
- TWIST1: ExTRI2; PMID 28560058

Repressed targets (91):
- ACACA (acetyl-CoA carboxylase alpha): ExTRI2; PMID 32770671
- ADORA2A (adenosine A2a receptor): ExTRI2; PMID 28743501
- AFP (alpha fetoprotein): ExTRI2, TRRUST, GEREDB (8 up, 20 down); PMID 23837980, 18194454, 19273305, 17041810, 1370712, 10673330, 23533382, 27197076 and 15 more
- AKT1 (AKT serine/threonine kinase 1): ExTRI2 (3 up, 5 down); PMID 26799289, 22561840, 18059341, 26265114, 24071646, 17492054, 17985347
- ANGPTL4 (angiopoietin like 4): ExTRI2; PMID 32059999
- AR (androgen receptor): ExTRI2 (0 up, 3 down); PMID 23701950, 21871886
- BCL2L1 (BCL2 like 1): ExTRI2; PMID 34298678, 15466208
- BCL2L11 (BCL2 like 11): ExTRI2 (0 up, 8 down); PMID 20348947, 23933517, 28276530, 14676826, 17517660, 11154272
- BRAF (B-Raf proto-oncogene, serine/threonine kinase): ExTRI2 (2 up, 2 down); PMID 32612457, 30265855, 28133295, 30659267, 21136722, 22614973, 30489659, 27923066 and 2 more
- CALCA (calcitonin related polypeptide alpha): ExTRI2 (1 up, 1 down); PMID 16428931, 8816445
- CCNA2 (cyclin A2): ExTRI2, TRRUST (2 up, 6 down); PMID 22406477, 12429936, 11466616, 23347387
- CCNE1 (cyclin E1): ExTRI2, TRRUST (1 up, 2 down); PMID 22406477, 32036696
- CD24 (CD24 molecule): ExTRI2 (0 up, 5 down); PMID 26301220
- CD40 (CD40 molecule): ExTRI2; PMID 34092233
- CDC25C (cell division cycle 25C): GEREDB; PMID 12741956
- CDH1 (cadherin 1): ExTRI2 (1 up, 1 down); PMID 37460540, 25957200
- CDKN1B (cyclin dependent kinase inhibitor 1B): ExTRI2 (5 up, 5 down); PMID 15930308, 11007784, 18468578, 11466616, 23393547, 15572689, 9421477, 19037990
- CDX2 (caudal type homeobox 2): ExTRI2 (0 up, 2 down); PMID 19686845
- CEBPB (CCAAT enhancer binding protein beta): ExTRI2 (1 up, 1 down); PMID 23420885, 19276382
- CHGA (chromogranin A): ExTRI2 (0 up, 2 down); PMID 16428931, 10197763
- CREBBP (CREB binding lysine acetyltransferase): ExTRI2; PMID 29580980
- CSTA (cystatin A): ExTRI2; PMID 11451947
- CXADR (CXADR cell adhesion molecule): ExTRI2 (1 up, 4 down); PMID 12727824, 28587412
- CYCS (cytochrome c, somatic): ExTRI2; PMID 12079506
- CYP2A13 (cytochrome P450 family 2 subfamily A member 13): ExTRI2 (0 up, 2 down); PMID 27197076
- DCTN6 (dynactin subunit 6): ExTRI2 (2 up, 4 down); PMID 23393547, 15572689, 9421477, 19457236, 33324557, 18799615
- DUSP6 (dual specificity phosphatase 6): ExTRI2 (1 up, 1 down); PMID 26818088, 24602610
- EEF2K (eukaryotic elongation factor 2 kinase): ExTRI2; PMID 25182533
- EP300 (EP300 lysine acetyltransferase): ExTRI2; PMID 29580980
- ERBB3 (erb-b2 receptor tyrosine kinase 3): ExTRI2 (0 up, 3 down); PMID 23543055, 23365119, 25035390
- ESR1 (estrogen receptor 1): ExTRI2; PMID 11463858
- FASN (fatty acid synthase): ExTRI2; PMID 32770671
- FBXW7 (F-box and WD repeat domain containing 7): ExTRI2 (0 up, 2 down); PMID 33271455, 26983463
- FOXD3 (forkhead box D3): ExTRI2 (0 up, 2 down); PMID 29295999, 21996740
- FOXO3 (forkhead box O3): ExTRI2; PMID 29046298
- FUT4 (fucosyltransferase 4): ExTRI2 (1 up, 1 down); PMID 26427914
- GPC3 (glypican 3): ExTRI2, GEREDB (0 up, 12 down); PMID 17668883, 25195714, 27197076
- GPLD1 (glycosylphosphatidylinositol specific phospholipase D1): ExTRI2 (2 up, 2 down); PMID 12032867, 12168089, 10049738
- GREB1 (growth regulating estrogen receptor binding 1): ExTRI2 (1 up, 1 down); PMID 32629543
- HAMP (hepcidin antimicrobial peptide): ExTRI2; PMID 24385536
- HK2 (hexokinase 2): ExTRI2, NTNU Curated (0 up, 2 down); PMID 19273305
- HSPA4 (heat shock protein family A (Hsp70) member 4): ExTRI2 (1 up, 1 down); PMID 20392947, 23415401
- IFI16 (interferon gamma inducible protein 16): ExTRI2 (2 up, 1 down); PMID 15572361
- IFNAR1 (interferon alpha and beta receptor subunit 1): ExTRI2; PMID 17873516
- KDM2A (lysine demethylase 2A): ExTRI2; PMID 32114388
- KRAS (KRas proto-oncogene, GTPase): ExTRI2 (1 up, 1 down); PMID 32612457, 23548132, 37598291, 27923066, 24802662
- LGALS3 (galectin 3): ExTRI2; PMID 23015305
- LINC00707 (long intergenic non-protein coding RNA 707): ExTRI2; PMID 33542193
- LINC01431 (long independently transcribed non-coding RNA 1431): ExTRI2; PMID 35398991
- LPL (lipoprotein lipase): ExTRI2 (0 up, 3 down); PMID 31740790, 20160197
- MCL1 (MCL1 apoptosis regulator, BCL2 family member): ExTRI2 (1 up, 2 down); PMID 23933517, 18381408, 19554262
- MEF2A (myocyte enhancer factor 2A): ExTRI2; PMID 12042315
- MFN1 (mitofusin 1): ExTRI2 (1 up, 2 down); PMID 36720358
- MFN2 (mitofusin 2): ExTRI2; PMID 26059448
- MMP13 (matrix metallopeptidase 13): ExTRI2 (0 up, 2 down); PMID 9891015, 10645003
- MMP14 (matrix metallopeptidase 14): ExTRI2 (1 up, 1 down); PMID 19566825
- MX1 (MX dynamin like GTPase 1): ExTRI2 (1 up, 1 down); PMID 20309637
- MYCN (MYCN proto-oncogene, bHLH transcription factor): ExTRI2; PMID 28187004
- MYOG (myogenin): ExTRI2 (0 up, 3 down); PMID 12042315, 11069766, 29973406
- NANOG (Nanog homeobox): ExTRI2; PMID 32114388
- NOTCH1 (notch receptor 1): ExTRI2 (0 up, 2 down); PMID 32612457, 28574502
- NPC2 (NPC intracellular cholesterol transporter 2): ExTRI2; PMID 34445279
- OCLN (occludin): ExTRI2, NTNU Curated; PMID 16924233, 22579643
- P4HA1 (prolyl 4-hydroxylase subunit alpha 1): ExTRI2 (0 up, 2 down); PMID 23022409
- PDE4D (phosphodiesterase 4D): ExTRI2; PMID 10851231, 10187850
- PLD1 (phospholipase D1): ExTRI2 (1 up, 1 down); PMID 18084005, 37498407
- POU5F1 (POU class 5 homeobox 1): ExTRI2; PMID 32114388
- PPP1R15A (protein phosphatase 1 regulatory subunit 15A): ExTRI2; PMID 37563132
- PRIMA1 (proline rich membrane anchor 1): ExTRI2; PMID 19368807
- PRKCH (protein kinase C eta): ExTRI2; PMID 25186176
- PTEN (phosphatase and tensin homolog): ExTRI2; PMID 16096376, 17974977
- RAC1 (Rac family small GTPase 1): ExTRI2; PMID 27138333
- RAF1 (Raf-1 proto-oncogene, serine/threonine kinase): ExTRI2 (4 up, 4 down); PMID 30030377, 12584738, 11274179, 33750116, 9525855, 9242688, 19878719, 10777480 and 3 more
- RET (ret proto-oncogene): ExTRI2 (1 up, 1 down); PMID 23856028, 36124682, 19805545
- RHOA (ras homolog family member A): ExTRI2 (2 up, 1 down); PMID 12429740, 30156080
- ROBO2 (roundabout guidance receptor 2): ExTRI2; PMID 10259918
- S100A14 (S100 calcium binding protein A14): ExTRI2 (0 up, 2 down); PMID 35151335
- SCD (stearoyl-CoA desaturase): ExTRI2; PMID 32770671
- SOX4 (SRY-box transcription factor 4): ExTRI2; PMID 32114388
- SRC (SRC proto-oncogene, non-receptor tyrosine kinase): ExTRI2; PMID 9350056
- SREBF1 (sterol regulatory element binding transcription factor 1): ExTRI2; PMID 32770671
- STAT5A (signal transducer and activator of transcription 5A): ExTRI2; PMID 9743594
- TGFB1 (transforming growth factor beta 1): ExTRI2 (1 up, 1 down); PMID 14594948
- TNFRSF10B (TNF receptor superfamily member 10b): ExTRI2 (1 up, 1 down); PMID 26956619
- TNK1 (tyrosine kinase non receptor 1): ExTRI2 (0 up, 2 down); PMID 31758392
- TRAF3 (TNF receptor associated factor 3): ExTRI2 (1 up, 1 down); PMID 2466340, 8972184
- TTF1 (transcription termination factor 1): ExTRI2 (0 up, 2 down); PMID 10733581
- WT1 (WT1 transcription factor): ExTRI2; PMID 17056598
- XYLT2 (xylosyltransferase 2): ExTRI2; PMID 28045041
- ZHX1 (zinc fingers and homeoboxes 1): ExTRI2; PMID 32059999
- ZHX3 (zinc fingers and homeoboxes 3): ExTRI2; PMID 32059999

Targets with no sign in the literature, given a positive sign by the database's default rules (50):
- COX20 (cytochrome c oxidase assembly factor COX20): ExTRI2; PMID 34779768
- MIR221 (microRNA 221): ExTRI2; PMID 33327491
- EEF1A1 (eukaryotic translation elongation factor 1 alpha 1): ExTRI2; PMID 25436588, 26212729, 22378069
- ZEB2 (zinc finger E-box binding homeobox 2): ExTRI2; PMID 34279541
- PTTG1 (PTTG1 regulator of sister chromatid separation, securin): ExTRI2; PMID 18347135
- CTNNB1 (catenin beta 1): ExTRI2; PMID 23489693
- KSR1 (kinase suppressor of ras 1): ExTRI2; PMID 25352726
- BRCC3 (BRCA1/BRCA2-containing complex subunit 3): ExTRI2; PMID 17143545
- CNKSR1 (connector enhancer of kinase suppressor of Ras 1): ExTRI2; PMID 9814705
- NF1 (neurofibromin 1): ExTRI2; PMID 27923066
- PTGES3L (prostaglandin E synthase 3 like): ExTRI2; PMID 34779768
- KHDRBS1 (KH RNA binding domain containing, signal transduction associated 1): ExTRI2; PMID 9218124
- AP2B1 (adaptor related protein complex 2 subunit beta 1): ExTRI2; PMID 34779768
- STMN1 (stathmin 1): ExTRI2; PMID 9712920, 9218124
- CFLAR (CASP8 and FADD like apoptosis regulator): ExTRI2; PMID 25751672
- HNF1A (HNF1 homeobox A): TRRUST; PMID 18194454
- KCNN4 (potassium calcium-activated channel subfamily N member 4): ExTRI2; PMID 30808854
- KDM3A (lysine demethylase 3A): ExTRI2; PMID 34779768
- PIM1 (Pim-1 proto-oncogene, serine/threonine kinase): ExTRI2; PMID 8543805
- NFIL3 (nuclear factor, interleukin 3 regulated): ExTRI2; PMID 10082541
- ALPI (alkaline phosphatase, intestinal): ExTRI2; PMID 18668521
- AXL (AXL receptor tyrosine kinase): ExTRI2; PMID 32291856
- MAP2 (microtubule associated protein 2): ExTRI2; PMID 35987383
- NR4A2 (nuclear receptor subfamily 4 group A member 2): ExTRI2; PMID 26873851
- STK3 (serine/threonine kinase 3): ExTRI2; PMID 15994916
- ARHGAP35 (Rho GTPase activating protein 35): ExTRI2; PMID 27158780
- HDAC6 (histone deacetylase 6): ExTRI2; PMID 25746105
- IL18R1 (interleukin 18 receptor 1): ExTRI2; PMID 11069028
- CTF1 (cardiotrophin 1): ExTRI2; PMID 8939900
- RASA1 (RAS p21 protein activator 1): ExTRI2; PMID 27158780
- S100A10 (S100 calcium binding protein A10): ExTRI2; PMID 27351226
- ETS2 (ETS proto-oncogene 2, transcription factor): ExTRI2; PMID 28724426, 9111309
- NRAS (NRAS proto-oncogene, GTPase): ExTRI2; PMID 37598291
- ERBB2 (erb-b2 receptor tyrosine kinase 2): ExTRI2; PMID 34055637
- MAP3K8 (mitogen-activated protein kinase kinase kinase 8): ExTRI2; PMID 10050876
- ENO2 (enolase 2): ExTRI2; PMID 21871886
- LRIG1 (leucine rich repeats and immunoglobulin like domains 1): ExTRI2; PMID 27465333
- FOXM1 (forkhead box M1): ExTRI2; PMID 20694663
- NT5E (5'-nucleotidase ecto): ExTRI2; PMID 37272688, 33788714
- RPS6KA3 (ribosomal protein S6 kinase A3): ExTRI2; PMID 31018569, 23118220, 34632023, 34034149
- PRKD3 (protein kinase D3): ExTRI2; PMID 21527556
- RGS14 (regulator of G protein signaling 14): ExTRI2; PMID 19878719
- CD200 (CD200 molecule): ExTRI2; PMID 18008004, 24183830
- RPS6 (ribosomal protein S6): ExTRI2; PMID 19906641
- HRAS (HRas proto-oncogene, GTPase): ExTRI2; PMID 37598291
- ELK4 (ETS transcription factor ELK4): ExTRI2; PMID 17982074
- VAV1 (vav guanine nucleotide exchange factor 1): ExTRI2; PMID 27158780
- VDR (vitamin D receptor): ExTRI2; PMID 12649194, 8170472
- CLDN4 (claudin 4): ExTRI2; PMID 14559813
- SLTM (SAFB like transcription modulator): ExTRI2; PMID 27923066
